MNXR157852: Glycine Cleavage System

Reaction: Lipoylprotein + glycine = S-Aminomethyldihydrolipoylprotein + CO2
Not balanced or not checked.
Compounds:
- Lipoylprotein (MNXM1093313; biggM:lprot)
- glycine (MNXM29; chebi:57305), C2H5NO2, charge 0, SMILES [NH3+]CC(=O)[O-]
- S-Aminomethyldihydrolipoylprotein (MNXM1094108; biggM:samprot)
- CO2 (MNXM13; chebi:16526), CO2, charge 0, SMILES O=C=O

The same reaction in each source database:
- BiGG GLYCLa (Glycine Cleavage System): CO2 CO2 + S-Aminomethyldihydrolipoylprotein = Glycine + H+ + Lipoylprotein
